Organism: Homo sapiens
Location: Cell junction; synapse; postsynaptic cell membrane; postsynaptic density
General function: Involved in ARF guanyl-nucleotide exchange factor activity
Specific function: Guanine nucleotide exchange factor for ARF6
Domains: PH (PF00169), Sec7 (PF01369)

Associated metabolites:
Guanosine triphosphate; Guanosine diphosphate; Guanosine monophosphate

Gene Ontology:
Component: cell part; intracellular
Function: gtpase regulator activity; nucleoside-triphosphatase regulator activity; enzyme regulator activity; small gtpase regulator activity; arf guanyl-nucleotide exchange factor activity
Process: regulation of ras protein signal transduction; regulation of small gtpase mediated signal transduction; regulation of arf protein signal transduction; regulation of signal transduction; regulation of cell communication; regulation of cellular process; regulation of biological process; biological regulation

References:
PMID 15489334, PMID 18669648, PMID 12168954, PMID 18220336, PMID 16421571, PMID 10231032, PMID 12097419

Protein: PH and SEC7 domain-containing protein 3 (gene PSD3, UniProt Q9NYI0, HMDBP11468, locus 8p21.3); also called Exchange factor for ADP-ribosylation factor guanine nucleotide factor 6, Hepatocellular carcinoma-associated antigen 67, Pleckstrin homology and SEC7 domain-containing protein 3